8-methylquinoline (cpd31686) in ModelSEED biochemistry

formula C10H9N, charge 0, mass 143.188; SMILES Cc1cccc2cccnc12; InChIKey JRLTTZUODKEYDH-UHFFFAOYSA-N

MetaCyc CPD-15137; ChEBI 48984

Consumed in:
- H2O + Acceptor + 8-methylquinoline <=> Donor-H2 + 8-methylquinolin-2(1H)-one (rxn41009, EC 1.3.99.17)
- H2O + Sulfur-Acceptors + 8-methylquinoline <=> 2 H+ + Donor-H2 + 8-methylquinolin-2(1H)-one (rxn49723)